MNXR174245: poly(A)-specific ribonuclease

Reaction: a mRNA with poly(A) tail (MNXM12291) = AMP (MNXM728294)
Not balanced or not checked.
EC numbers: 3.1.13.4 (poly(A)-specific ribonuclease)

The same reaction in each source database:
- ModelSEED rxn17798 (poly(A)-specific ribonuclease; 2',3'-exoribonuclease; 3'-exoribonuclease; 3.1.13.4-RXN.c): mRNAs-With-PolyA-Tails = AMP
